COQ4 (Homo sapiens): relations recorded in Comparative Toxicogenomics Database

COQ4 is affected by Arsenic [PMID 25304211]; acrylamide [PMID 32763439]; atrazine [PMID 22378314]; bisphenol A [PMID 25181051, 30816183, 32528016, 33670352, 34947998]; carbonyl cyanide p-trifluoromethoxyphenylhydrazone [PMID 21308897]; copper(II) sulfate [PMID 19549813]; doxorubicin [PMID 26873546, 29803840]; hydralazine [PMID 17183730]; hydrogen peroxide [PMID 18951874, 21308897]; leflunomide [PMID 28988120, 29427785]; ozone [PMID 35430440]; paracetamol [PMID 25704631, 33387578]; phenobarbital [PMID 19159669]; theophylline [PMID 18951874]; valproic acid [PMID 17183730]; zoledronic acid [PMID 20977926].